# (GlcA)4 (GlcNAc)3
KEGG glycan G01933

Properties:
  Mass: 1332.1
  Composition: (GlcA)4 (GlcNAc)3
